HexR regulon
Shewanella frigidimarina NCIMB 400, RegPrecise 3

Biological process: Central carbohydrate metabolism
Effector: 2-keto-3-deoxy-6-phosphogluconate
Regulator family: RpiR
Regulator locus tag: Sfri_1891
Regulog: HexR - Shewanellaceae
Regulator type: Transcription factor
Regulation mode: repressor (activator)
Size: 27 genes in 15 operons
Method: comparative genomics reconstruction; positions are relative to the first gene's start codon

Regulated operons:
- gnd. Site: TGGTAATTTAGTTACAA at -90 (score 5). Genes: gnd (Sfri_2724): 6-phosphogluconate dehydrogenase, decarboxylating (EC 1.1.1.44).
- adhE. Sites: CTGTAATAAAATTACAT at -131 (score 5.4); TTGTAATTTTATTTACA at -67 (score 4.2). Genes: adhE (Sfri_1898): Alcohol dehydrogenase (EC 1.1.1.1).
- SO1118. Sites: TTGTAATTAAATCACTT at -168 (score 4.7); TTGTAATTAAATTACAG at -116 (score 5.6). Genes: SO1118 (Sfri_0964): hypothetical protein.
- gapA2. Sites: ATGTAAAAAAAATACAA at -136 (score 4.7); TGGTAATTTTACAACCA at -62 (score 4.2). Genes: gapA2 (Sfri_1940): glyceraldehyde-3-phosphate dehydrogenase, type I.
- gcvT-gcvH-gcvP. Site: ATGTAAAAAAATTACAA at -154 (score 5.3). Genes: gcvT (Sfri_3151): Aminomethyltransferase (glycine cleavage system T protein) (EC 2.1.2.10); gcvH (Sfri_3150): Glycine cleavage system H protein; gcvP (Sfri_3149): Glycine dehydrogenase [decarboxylating] (glycine cleavage system P protein) (EC 1.4.4.2).
- tal-pgi. Site: TCGTAATTTTTTTACAA at -96 (score 5). Genes: tal (Sfri_2900): transaldolase; pgi (Sfri_2901): Glucose-6-phosphate isomerase (EC 5.3.1.9).
- aceB-aceA. Site: TGGTTTTTATATTACAA at -436 (score 4.3). Genes: aceB (Sfri_1101): Malate synthase (EC 2.3.3.9); aceA (Sfri_1102): Isocitrate lyase (EC 4.1.3.1).
- gapB. Site: GTCTAATAAAATTACAC at -178 (score 4.6). Genes: gapB (Sfri_1942): NADPH-dependent glyceraldehyde-3-phosphate dehydrogenase (EC 1.2.1.13).
- adhB. Sites: CGGTAATATTATTTGAA at -253 (score 4.2); TGGTAATAAAACAACCT at -127 (score 4). Genes: adhB (Sfri_2798): alcohol dehydrogenase II.
- hexR. Sites: TTGTAATATAACAACAG at -266 (score 5); TTGAAAAATAACTACAG at -122 (score 4.5); ATGATATAAAATTACAT at -54 (score 4.6). Genes: hexR (Sfri_1891): Central carbohydrate metabolism transcription regulator HexR, RpiR family.
- phk. Sites: TCGTTATTAAATTTCAA at -167 (score 4.5); TTGTAATTAAATTACAG at -73 (score 5.6). Genes: phk (Sfri_2898): Xylulose-5-phosphate phosphoketolase (EC 4.1.2.9).
- zwf-pgl-edd-eda. Sites: CTGTAGTTATTTTTCAA at -232 (score 4.5); CTGTTGTTATATTACAA at -88 (score 5). Genes: zwf (Sfri_1892): Glucose-6-phosphate 1-dehydrogenase (EC 1.1.1.49); pgl (Sfri_1893): 6-phosphogluconolactonase (EC 3.1.1.31), eukaryotic type; edd (Sfri_1894): Phosphogluconate dehydratase (EC 4.2.1.12); eda (Sfri_1895): 2-dehydro-3-deoxyphosphogluconate aldolase (EC 4.1.2.14).
- nqrA-nqrB-nqrC-nqrD-nqrE-nqrF. Site: TAGTTACTATATTAGTA at -67 (score 4). Genes: nqrA (Sfri_3211): NADH:ubiquinone oxidoreductase, Na translocating, alpha subunit; nqrB (Sfri_3210): NADH:ubiquinone oxidoreductase, Na translocating, hydrophobic membrane protein NqrB; nqrC (Sfri_3209): NADH:ubiquinone oxidoreductase, Na translocating, gamma subunit; nqrD (Sfri_3208): NADH:ubiquinone oxidoreductase, Na translocating, hydrophobic membrane protein NqrD; nqrE (Sfri_3207): NADH:ubiquinone oxidoreductase, Na translocating, hydrophobic membrane protein NqrE; nqrF (Sfri_3206): NADH:ubiquinone oxidoreductase, Na translocating, beta subunit.
- pykA. Site: TGGTAACTTTACTACAT at -134 (score 4.5). Genes: pykA (Sfri_1890): Pyruvate kinase (EC 2.7.1.40).
- ppsA. Site: TAGTAATAAAATTACAA at -57 (score 5.5). Genes: ppsA (Sfri_2297): Phosphoenolpyruvate synthase (EC 2.7.9.2).
